An enzyme

Reaction:
Preferential cleavage at Gly-Ser-Arg373! of glycoprotein gp43 in Xenopus laevis coelemic egg envelope to yield gp41

Name of this enzyme: oviductin
EC 3.4.21.120
Class: Hydrolases > Acting on peptide bonds (peptidases) > Serine endopeptidases
Also called: oviductal protease

Comment:
The egg envelope of the South African clawed frog (Xenopus laevis) is modified during transit of the egg through the pars rectus oviduct, changing the egg envelope from an unfertilizable form to a fertilizable form. This process involves the conversion of glycoprotein gp43 to gp41 (ZPC) by the pars recta protease oviductin. It is thought that the enzymically active protease molecule comprises the N-terminal protease domain coupled to two C-terminal CUB domains, which are related to the mammalian spermadhesin molecules implicated in mediating sperm-envelope interactions [2]. The enzyme is also found in the Japanese toad (Bufo japonicus) [3]. Belongs in peptidase family S1.

Orthologs:
oviductin (OVCH2, K20111)

History:
EC 3.4.21.120 created 2007

References:
Hardy DM and Hedrick JL. Oviductin. Purification and properties of the oviductal protease that processes the molecular weight 43,000 glycoprotein of the Xenopus laevis egg envelope. Biochemistry 31:4466-72 (1992) PMID:1581303
Lindsay LL et al. Oviductin, the Xenopus laevis oviductal protease that processes egg envelope glycoprotein gp43, increases sperm binding to envelopes, and is translated as part of an unusual mosaic protein composed of two protease and several CUB domains. Biol Reprod 60:989-95 (1999) PMID:10084976
Hiyoshi M et al. Oviductin, the oviductal protease that mediates gamete interaction by affecting the vitelline coat in Bufo japonicus: its molecular cloning and analyses of expression and posttranslational activation. Dev Biol 243:176-84 (2002) PMID:11846486
